Organism: Alkaliphilus metalliredigens (strain QYMF)

Sub-pathway: acetyl-CoA from acetate
Step 1 of 2: Acetate kinase, gene ackA (Amet_2763), UniProt A6TRU6, EC 2.7.2.1
  acetate + ATP = acetyl phosphate + ADP [RHEA:11352]
  Cofactors: Mg(2+), Mn(2+)
  Location: Cytoplasm
  Evidence for the pathway: by sequence model

Pathway: acetyl-CoA biosynthesis (metabolic intermediate biosynthesis) in Alkaliphilus metalliredigens (strain QYMF).
